PMID:33658376 Peg13 mouse
GO-CAM causal activity model. Organism: Mus musculus.
Gene products: Peg13

Activities:
1. activity of Peg13 [mutant phenotype: PMID 33658376]
   part of: gene expression [PMID 33658376]

2. activity of Peg13 [mutant phenotype: PMID 33658376]
   part of: estrogen receptor signaling pathway [PMID 33658376]

3. activity of Peg13 [mutant phenotype: PMID 33658376]
   part of: olfactory learning [PMID 33658376]

4. activity of Peg13 [mutant phenotype: PMID 33658376]
   part of: synaptic transmission, glutamatergic [PMID 33658376]

5. activity of Peg13 [mutant phenotype: PMID 33658376]
   part of: synaptic transmission, serotonergic [PMID 33658376]

6. activity of Peg13 [mutant phenotype: PMID 33658376]
   part of: olfactory sociosexual communication [PMID 33658376]

7. activity of Peg13 [mutant phenotype: PMID 33658376]
   part of: reproductive behavior [PMID 33658376]

8. activity of Peg13 [mutant phenotype: PMID 33658376]
   part of: social behavior [PMID 33658376]